# (2E,6E)-farnesyl-diphosphate diphosphate-lyase (valerianol-forming)
KEGG reaction R12456

Equation
trans,trans-Farnesyl diphosphate + H2O <=> Valerianol + Diphosphate

Compounds
H2O (C00001, H2O)
Diphosphate (C00013, H4P2O7)
trans,trans-Farnesyl diphosphate (C00448, C15H28O7P2)
Valerianol (C22174, C15H26O)

Enzymes
valerianol synthase (EC 4.2.3.204)

Cross-references
RHEA: 60427
